cfb (ZFIN:ZDB-GENE-980526-487)
Organism: Danio rerio
Type: Gene Ontology causal activity model

Annotated activities:
- cfb acts causally upstream of or within response to bacterium [direct assay: PMID 17055441]